Micronomicin Predicted Metabolism Pathway (PW176271)

Organism: Homo sapiens
Category: Metabolic

Summary:
Metabolites of Micronomicin are predicted with biotransformer.

Proteins:
Cytochrome P450 3A4 (CYP3A4, P08684)

Compounds and other labels in the diagram:
Liver

References:
PMID 35536252